A lipid-related gene of Saccharomyces cerevisiae S288c (LIPID MAPS Proteome Database).

EC Number: 3.3.2.6
Biophysicochemical Properties: Kinetic parameters: KM=1.5 mM for Leu-p-nitroanilide {ECO:0000269 PubMed:10574934, ECO:0000269 PubMed:11601994, ECO:0000269 PubMed:16597475}; KM=1.8 mM for Met-p-nitroanilide {ECO:0000269 PubMed:10574934, ECO:0000269 PubMed:11601994, ECO:0000269 PubMed:16597475}; KM=2.0 mM for Ala-p-nitroanilide {ECO:0000269 PubMed:10574934, ECO:0000269 PubMed:11601994, ECO:0000269 PubMed:16597475}; Vmax=520 nmol/min/mg enzyme with Leu-p-nitroanilide as substrate {ECO:0000269 PubMed:10574934, ECO:0000269 PubMed:11601994, ECO:0000269 PubMed:16597475}; Vmax=360 nmol/min/mg enzyme with Met-p-nitroanilide as substrate {ECO:0000269 PubMed:10574934, ECO:0000269 PubMed:11601994, ECO:0000269 PubMed:16597475}; Vmax=170 nmol/min/mg enzyme with Ala-p-nitroanilide as substrate {ECO:0000269 PubMed:10574934, ECO:0000269 PubMed:11601994, ECO:0000269 PubMed:16597475}; pH dependence: Optimum pH is about 7.3. {ECO:0000269 PubMed:10574934, ECO:0000269 PubMed:11601994, ECO:0000269 PubMed:16597475};
Catalytic Activity: (7E,9E,11Z,14Z)-(5S,6S)-5,6-epoxyicosa- 7,9,11,14-tetraenoate + H(2)O = (6Z,8E,10E,14Z)-(5S,12R)-5,12- dihydroxyicosa-6,8,10,14-tetraenoate. {ECO:0000269 PubMed:21146536}.
Cofactor: Name=Zn(2+); Xref=ChEBI:CHEBI:29105; Evidence={ECO:0000269 PubMed:21146536}; Note=Binds 1 zinc ion per subunit. {ECO:0000269 PubMed:21146536};
Enzyme Regulation: Inhibited 3-(4-benzyloxyphenyl)-2-(R)-amino-1- propanethiol (thioamine) and N-hydroxy-N-(2-(S)-amino-3-(4- benzyloxyphenyl)propyl)-5-carboxypen-tanamide (hydroxamic acid). The aminopeptidase activity is stimulated by LTA(4). {ECO:0000269 PubMed:10574934, ECO:0000269 PubMed:16024909}.
Function: Aminopeptidase that preferentially cleaves tripeptides. Also has low epoxide hydrolase activity (in vitro). Can hydrolyze an epoxide moiety of LTA(4) to form LTB(4) (in vitro). {ECO:0000269 PubMed:10574934, ECO:0000269 PubMed:11601994, ECO:0000269 PubMed:16024909, ECO:0000269 PubMed:16597475, ECO:0000269 PubMed:21146536}.
Pathway: Lipid metabolism; leukotriene B4 biosynthesis.
Similarity: Belongs to the peptidase M1 family. {ECO:0000305}.
Subcellular Location: Cytoplasm {ECO:0000269 PubMed:14562095}. Nucleus {ECO:0000269 PubMed:14562095}.
KEGG pathways: Arachidonic acid metabolism; Metabolic pathways
Reactome pathways: Arachidonic acid metabolism; Synthesis of Leukotrienes (LT) and Eoxins (EX)
GO function: aminopeptidase activity (IDA); epoxide hydrolase activity (IDA); leukotriene-A4 hydrolase activity (ISS); metallopeptidase activity (IEA); zinc ion binding (ISS)
GO process: cellular lipid metabolic process (IDA); leukotriene biosynthetic process (IEA); peptide catabolic process (ISS); protein catabolic process (IDA)
GO component: cytoplasm (IEA); nucleus (IEA)
Domains: Armadillo-type fold; Leukotriene A4 hydrolase; Peptidase M1, alanine aminopeptidase/leukotriene A4 hydrolase; Peptidase M1, leukotriene A4 hydrolase, aminopeptidase C-terminal; Peptidase M1, membrane alanine aminopeptidase, N-terminal

The entry described above is LAP2, Lap2p (Saccharomyces cerevisiae S288c).